Source: MetaCyc pathway diagram

Processes:
1. O2 + NADPH + H+ + (-)-jasmonate => H2O + trans-tuberonic acid + NADP+
   catalysed by: P131scaffold00435g18
2. trans-tuberonic acid + UDP-α-D-glucose => H+ + trans-tuberonic acid glucoside + UDP
   catalysed by: tuberonic acid glucosyltransferase; salicylic acid glucosyltransferase

Pathway name: tuberonate glucoside biosynthesis

Identifier: PWY-6297
